MNXR150521: (2R)-2-hydroxy-2-methylbutanenitrile butan-2-one-lyase (cyanide forming)

Reaction: butan-2-one + hydrogen cyanide = (2R)-2-hydroxy-2-methylbutanenitrile
Mass and charge balanced.
Compounds:
- butan-2-one (MNXM146122; chebi:28398), C4H8O, charge 0, SMILES CCC(C)=O
- hydrogen cyanide (MNXM727657; chebi:18407), CHN, charge 0, SMILES [H]C#N
- (2R)-2-hydroxy-2-methylbutanenitrile (MNXM726885; chebi:60908), C5H9NO, charge 0, SMILES CC[C@@](C)(O)C#N
EC numbers: 4.1.2.46 (aliphatic (R)-hydroxynitrile lyase)

The same reaction in each source database:
- KEGG R09358 ((2R)-2-hydroxy-2-methylbutanenitrile butan-2-one-lyase (cyanide forming)): (2R)-2-Hydroxy-2-methylbutanenitrile <=> Methyl ethyl ketone + Hydrogen cyanide
- Rhea 28170: (2R)-2-hydroxy-2-methylbutanenitrile = butan-2-one + hydrogen cyanide
- ModelSEED rxn16199 ((2R)-2-Hydroxy-2-methylbutanenitrile butan-2-one-lyase (cyanide forming); (2R)-2-hydroxy-2-methylbutanenitrile butan-2-one-lyase (cyanide forming); (R)-HNL; (R)-hydroxynitrile lyase; (R)-oxynitrilase; LuHNL; R09358; aliphatic (R)-hydroxynitrile lyase): (2R)-2-Hydroxy-2-methylbutanenitrile = HCN + MEK
- ModelSEED rxn22087 ((R)-oxynitrilase; (2R)-2-Hydroxy-2-methylbutanenitrile butan-2-one-lyase (cyanide forming); (2R)-2-hydroxy-2-methylbutanenitrile butan-2-one-lyase (cyanide forming); (R)-HNL; (R)-hydroxynitrile lyase; LuHNL; RXN-11733.c; aliphatic (R)-hydroxynitrile lyase): (2R)-2-Hydroxy-2-methylbutanenitrile = HCN + MEK
